D-urobilinogen:oxygen oxidoreductase
KEGG reaction R00070

[Equation]
2 D-Urobilinogen + Oxygen <=> 2 D-Urobilin + 2 H2O

[Compounds]
* H2O (C00001, H2O)
* Oxygen (C00007, O2)
* D-Urobilinogen (C05791, C33H42N4O6)
* D-Urobilin (C05795, C33H40N4O6)

[Substrate-product pairs]
* D-Urobilinogen / D-Urobilin (RC01983)

[Pathways]
* Porphyrin metabolism (map00860)
* Metabolic pathways (map01100)
* Biosynthesis of secondary metabolites (map01110)

[Comment]
* non-enzymatic
